Regulated operon: yraB
Organism: Bacillus subtilis 168
Source: DBTBS 4.1

Genes
Genes Synonyms Direction Genome position Function COG ID
yraB adhR - 2755382..2755804 COG0789K

Operon evidence: Northern blotting (0.6 kb transcript)
Reference: Nguyen TT, et al. (2009)

Promoters

Binding factor Regulation Location Absolute position Binding seq.(cis-element) Experimental evidence
SigA Promoter -50:+10 2755819..2755878 ACTTGTTTTGAGCTTGACTTAAAGTTAACTTTAAGTGTTACCTTCACAACATACAGGATA Nguyen TT, et al. (2009): 5' RACE
YraB Positive -40:+1 2755828..2755868 AGCTTGACTTAAAGTTAACTTTAAGTGTTACCTTCACAACA Nguyen TT, et al. (2009): GS DB

Terminator

Terminator sequence Absolute position Position from stop codon Free energy [kcal/mol] Downstream of
CATTCTTTGCGTGTGAAGAGGGCAGGTCAAAAACGAAGGATTTTGTTTCTGGCCT
   >>>>>>>>>>>>>          <<<<<<<<<<<<<<
2755342..2755378
4..40
-11.6
yraB
